Ligand: 2-Aminoacetophenone
Organism: Homo sapiens

Receptors in cell-cell communication lists:
1. TAAR1 (Trace amine-associated receptor 1): listed by MetaLinksDB; metabolite binding; score 306